Complex: PDZK1-PLCB3-SSTR1 complex
Species: Homo sapiens
Database: CORUM
Description: Phospholipase C-beta (PLC-beta) is a key molecule in G protein-coupled receptor (GPCR)-mediated signaling. The formation of complexes between somatostatin receptors (SSTRs 1-5), PDZK1 (PDZ domain-containing 1), and PLC-beta3 is essential for the specific activation of PLC-beta3 and the subsequent physiologic responses by somatostatin (SST).
Functions: G protein-coupled receptor signaling pathway; type 1 somatostatin receptor binding; somatostatin signaling pathway
Cell line: HEK293 cells
Purification: coimmunoprecipitation; far western blotting; pull down
Reference: PMID 22528496

Subunits (3):
- PLCB3 (phospholipase C beta 3): 1-phosphatidylinositol 4,5-bisphosphate phosphodiesterase beta-3
- SSTR1 (somatostatin receptor 1): Somatostatin receptor type 1
- PDZK1 (PDZ domain containing 1): Na(+)/H(+) exchange regulatory cofactor NHE-RF3
